Protein: PDGFRB (platelet derived growth factor receptor beta)
Organism: Homo sapiens
Source: PhosphoSitePlus regulatory sites
Protein type: EC 2.7.10.1; KINASE; Kinase, protein; Membrane protein, integral; Oncoprotein; Protein kinase, TK; Protein kinase, tyrosine (receptor)
UniProt: P09619

Modified sites with a known effect (17):
- S254 phosphorylation: WTYPRKEsGRLVEPV | domain Ig_3 | function: enzymatic activity, inhibited; phosphorylation | process: carcinogenesis, inhibited; cell growth, inhibited; cell motility, inhibited; signaling pathway regulation | note: inhibits phosphorylation of itself on other sites, further inhibiting PI3K/Akt and MAPK/ERK pathways | PMID 35066967
- Y579 phosphorylation: VSSDGHEyIYVDPMQ | function: molecular association, regulation; phosphorylation; enzymatic activity, induced | process: cell growth, altered | protein binding: RASA1 (induced); PLCG1 (induced); SHC1 (induced); PIK3R1 (induced) | PMID 10642538; 10683371; 8195171; 9454734; 9642269
- Y581 phosphorylation: SDGHEYIyVDPMQLP | function: molecular association, regulation; phosphorylation; enzymatic activity, induced | process: cell growth, altered | protein binding: RASA1 (induced); PLCG1 (induced); PIK3R1 (induced) | PMID 10642538; 10683371; 9454734; 9642269
- Y686 phosphorylation: IITEYCRyGDLVDYL | domain PK_Tyr_Ser-Thr | function: enzymatic activity, induced | process: cell motility, altered | note: in vitro | PMID 19275932
- S712 phosphorylation: SDKRRPPsAELYSNA | domain PK_Tyr_Ser-Thr | function: enzymatic activity, inhibited; phosphorylation | process: signaling pathway regulation | note: regulates MEK/ERK and PI3K/AKT mediated pathways, inhibits phosphorylation of Y751 | PMID 29935031
- Y716 phosphorylation: RPPSAELySNALPVG | domain PK_Tyr_Ser-Thr | function: activity, induced; molecular association, regulation | protein binding: GRB2 (induced); GRB7 (induced) | PMID 7935391; 8940081
- Y740 phosphorylation: TGESDGGyMDMSKDE | domain PK_Tyr_Ser-Thr | function: activity, induced; molecular association, regulation; enzymatic activity, induced | process: cell cycle regulation | protein binding: PIK3C2A (induced); SHC1 (induced); SHP-1 (induced); PIK3R1 (induced); PIK3CA (induced) | PMID 1314164; 1375321; 17403678; 7774014; 7935391; 8195171; 8290276; 9452499
- Y751 phosphorylation: SKDESVDyVPMLDMK | domain PK_Tyr_Ser-Thr | function: activity, induced; molecular association, regulation; protein conformation; enzymatic activity, induced | process: cell cycle regulation; apoptosis, inhibited; signaling pathway regulation | protein binding: PIK3C2A (induced); SHC1 (induced); SHP-1 (induced); PIK3R1 (induced); PIK3CA (induced) | PMID 1314164; 1330535; 1375321; 17403678; 25257795; 32761670; 38030262; 7774014; 7935391; 8195171; 8290276; 9452499
- Y763 phosphorylation: DMKGDVKyADIESSN | domain PK_Tyr_Ser-Thr | function: molecular association, regulation | protein binding: SHP-2 (induced) | PMID 10391677; 11896619; 17403678
- Y771 phosphorylation: ADIESSNyMAPYDNY | domain PK_Tyr_Ser-Thr | function: molecular association, regulation | protein binding: RASA1 (induced); Arg (induced); SHC1 (induced) | note: Y579 most important for Shc binding. Phosphorylation of Shc not dependent on individual PDGFRB sites. | PMID 11896619; 1314164; 1375321; 34144039; 7935391; 8195171
- Y775 phosphorylation: SSNYMAPyDNYVPSA | domain PK_Tyr_Ser-Thr | function: molecular association, regulation | protein binding: GRB7 (induced) | PMID 8940081
- Y857 phosphorylation: DIMRDSNyISKGSTF | domain PK_Tyr_Ser-Thr | function: phosphorylation; enzymatic activity, induced | process: cell differentiation, inhibited; carcinogenesis, induced; cell motility, induced; cell growth, induced; signaling pathway regulation; cell growth, altered | note: regulates the phosphorylation of DUSP1/p38MAPK and inhibits cell differentiation through the DUSP1/p38MAPK pathway | PMID 20494825; 34858182; 35393545
- Y934 phosphorylation: AHASDEIyEIMQKCW | domain PK_Tyr_Ser-Thr | function: enzymatic activity, induced | process: cell motility, altered | note: in vitro | PMID 19275932
- Y970 phosphorylation: GEGYKKKyQQVDEEF | function: enzymatic activity, induced | process: cell motility, altered | note: in vitro | PMID 19275932
- Y1009 phosphorylation: LDTSSVLyTAVQPNE | function: activity, induced; molecular association, regulation; phosphorylation | process: cell growth, altered | protein binding: SH3KBP1 (induced); PLCG1 (induced); SHP-2 (induced); PIK3R1 (disrupted); RASA1 (disrupted); CBL (induced) | note: Stimulation with EGF or PDGF SH3SKP1 induced minimal increase in association. Association is constitutive in tumor cell lines.; Y1009 and Y1021 phosphorylation mediates PDGFBB and thrombin induced calcium signaling. | PMID 10391677; 11864611; 11896619; 12177062; 1396585; 17403678; 7545675; 7935391; 9673410
- Y1021 phosphorylation: PNEGDNDyIIPLPDP | function: activity, induced; molecular association, regulation; phosphorylation | protein binding: PLCG1 (induced) | note: Y1009 and Y1021 phosphorylation mediates PDGFBB and thrombin induced calcium signaling. ; Specificity of binding of SH2 domains can be tailored by change of residues in the +1 to +5 positions, flanking the phosphotyrosine. | PMID 11884598; 1396585; 7678051; 7876130; 9673410
- S1104 phosphorylation: PRAEAEDsFL_____ | function: molecular association, regulation; receptor desensitization, altered | protein binding: NHERF (disrupted) | PMID 15271984
